Pathway: ergosterol biosynthesis
Organism: Kluyveromyces lactis (strain ATCC 8585 / CBS 2359 / DSM 70799 / NBRC 1267 / NRRL Y-1140 / WM37) (Yeast) (Candida sphaerica)

Class: Steroid metabolism

Sub-pathway: ergosterol from zymosterol
Step 1 of 5: Sterol 24-C-methyltransferase, gene ERG6 (KLLA0A01738g), UniProt Q6CYB3, EC 2.1.1.41
  zymosterol + S-adenosyl-L-methionine = fecosterol + S-adenosyl-L-homocysteine + H(+) [RHEA:21128]
  Function: Catalyzes the methyl transfer from S-adenosyl-methionine to the C-24 of zymosterol to form fecosterol.
